Apoptosis leads to Liver Injury
Key event relationship 1869, AOP-Wiki
Upstream event: Apoptosis
Downstream event: Liver Injury

Part of:
- Inhibition of N-linked glycosylation leads to liver injury (AOP 285)

Description:
Apoptosis of hepatocytes triggers liver injury

Biological plausibility:
Apoptosis of hepatocytes triggers liver injury

Empirical evidence:
See (Vinken et al., 2013; Landesmann, 2016)
Hepatic injury through apoptotic body formation in guinea pigs treated with tunicamycin. (Finnie, Read and Swift, 2004)
Hepatic injury through cell death and inflamation activation
(Willy et al., 2015)
Steatosis in the liver as a result of apoptosis ((Chikka et al., 2013)(Zhang et al., 2011)(Lebeaupin et al., 2015)
ATF6 deficcient mice are unable to perform recovering UPR and induce liver steatosis (Yamamoto et al., 2010)

Uncertainties and inconsistencies:
What type of injury do we see? Fibrosis or steatosis or necrosis?
Tunicamycin is linked to steatosis, but this might not due to inhibition of glycosylation but other targets. Not enough to say injury, need more quantatative human measurements.

References:
Chikka, M. R. et al. (2013) ‘C/EBP homologous protein (CHOP) contributes to suppression of metabolic genes during endoplasmic reticulum stress in the liver’, Journal of Biological Chemistry, 288(6), pp. 4405–4415. doi: 10.1074/jbc.M112.432344.
Finnie, J. W., Read, S. H. and Swift, J. G. (2004) ‘Apoptosis in liver damage produced by tunicamycin.’, Australian veterinary journal, 82(1–2), pp. 87–90. doi: 10.1111/j.1751-0813.2004.tb14652.x.
Landesmann, B. (2016) ‘Adverse Outcome Pathway on Protein Alkylation Leading to Liver Fibrosis’, (2).
Lebeaupin, C. et al. (2015) ‘ER stress induces NLRP3 inflammasome activation and hepatocyte death’, Cell Death and Disease. Nature Publishing Group, 6(9), p. e1879. doi: 10.1038/cddis.2015.248.
Vinken, M. et al. (2013) ‘Development of an adverse outcome pathway from drug-mediated bile salt export pump inhibition to cholestatic liver injury’, Toxicological Sciences. doi: 10.1093/toxsci/kft177.
Willy, J. A. et al. (2015) ‘CHOP links endoplasmic reticulum stress to NF- B activation in the pathogenesis of nonalcoholic steatohepatitis’, Molecular Biology of the Cell. doi: 10.1091/mbc.E15-01-0036.
Yamamoto, K. et al. (2010) ‘Induction of Liver Steatosis and Lipid Droplet Formation in ATF6␣-Knockout Mice Burdened with Pharmacological Endoplasmic Reticulum Stress’, Molecular Biology of the Cell, 21, pp. 2975–2986. doi: 10.1091/mbc.E09.
Zhang, K. et al. (2011) ‘The unfolded protein response transducer IRE1Î ± prevents ER stress-induced hepatic steatosis’, EMBO Journal. Nature Publishing Group, 30(7), pp. 1357–1375. doi: 10.1038/emboj.2011.52.